EIF1B: innate immunity interactions
Curated in InnateDB. Organism: Homo sapiens.

- EIF1B interacts with RHOB (physical association). two hybrid, PMID 19637314